Pathway figure: Regulatory effects of oral microbe on intestinal microbiota and the illness
Paper: Regulatory effects of oral microbe on intestinal microbiota and the illness. Yanbei Lu, et al. Front Cell Infect Microbiol. 2023;13:1093967. PMC9928999, F2
Text mining of the figure suggests these Homo sapiens genes: TJP1, TLR2, TLR4, CCL20, S100A9

Caption: To maintain ecological balance, intestinal protective elements resist extra-intestinal microbes in the oral-derived microbiome dysbiosis. In the intestine, the enteral translocation of periodontopathic bacteria brings about gut microbiota dysbiosis and intestinal inflammation, thus weakening the intestinal surface liquids and junctional components (; ). While interacting with the host’s immune system, via enteral route or hematogenous route, oral-derived pathogens regulate the constitution and transformation of immune cells, guiding the transition of the intestinal microenvironment from a healthy state to a pre-disease state. In regard to cell signaling pathways, cells of Paneth autonomously sense a series of oral metabolites via MyD88-dependent toll-like receptor (TLR), then stimulate antimicrobial cytokines and trigger the downstream NF-kB pathway, which subsequently regulates the production of a series of inflammatory cytokines (; ).
